A drug group

Class
Neuropsychiatric agent
DG01595  Cholinesterase inhibitor
DG01593  Acetylcholinesterase inhibitor
DG01594  Butyrylcholinesterase inhibitor
Gastrointestinal agent
DG01763  Propulsive
Metabolizing enzyme substrate
DG03306  FMO substrate
DG03191  FMO1 substrate
DG02950  FMO3 substrate

The drug group described above: Itopride
KEGG drug group DG01395

Members
D08094  Itopride (INN)
D02729  Itopride hydrochloride (JAN)  <JP>

Comment
ATC code: A03FA07
